Phloroglucinol (cpd01473) in ModelSEED biochemistry

formula C6H6O3, charge 0, mass 126.0; SMILES Oc1cc(O)cc(O)c1; InChIKey QCDYQQDYXPDABM-UHFFFAOYSA-N

Synonyms: 1,3,5-Benzenetriol; 1,3,5-THB; 1,3,5-Trihydroxybenzene; 1,3,5-benzenetriol; 1,3,5-trihydroxybenzene; benzene-1,3,5-triol; s-Trihydroxybenzene

KEGG C02183; MetaCyc CPD-16; ChEBI 16204

Formed in:
- H2O + Phloretin => H+ + Phloretate + Phloroglucinol (rxn02077, EC 3.7.1.4)
- Pyrogallol <=> Phloroglucinol (rxn02992, EC 1.97.1.2)
- NADP + Dihydrophloroglucinol <=> NADPH + Phloroglucinol (rxn03619, EC 1.3.1.57)
- 3 H+ + 3 Malonyl-CoA => 3 CoA + 3 CO2 + Phloroglucinol (rxn46564, EC 2.3.1.253)
- 2 2',4',6'-trihydroxyacetophenone <=> Phloroglucinol + 2,4-diacetylphloroglucinol (rxn47989, EC 2.3.1.272)
Consumed in:
- S-Adenosyl-L-methionine + Phloroglucinol <=> S-Adenosyl-homocysteine + H+ + 3,5-Dihydroxyanisole (rxn25310)